Pathway figure: Direct effects of anaphylatoxins C3a and C5a on tumor cell progression
Paper: Targeting C3a and C5a Signaling—A Game Changer for Cancer Therapy?. Hunter Hudgins, et al. Biology (Basel). 2025 Nov;14(11). PMC12649891, F2
Automatic matches of the figure's words to Homo sapiens gene names (unchecked): AKT1, KCTD5, CTNNB1

Caption: Direct effects of anaphylatoxins C3a and C5a on tumor cell progression. (a) Interaction between C5a/C5aR signaling and the MAPK/p38 pathway results in the inhibition of p21/p-p21 expression, which was found to enhance tumor growth in breast cancer. (b) C5a stimulation triggers the activation of the RGC-32 gene by Akt1 leading to an increased proliferation of breast cancer cells. (c) Both C3a and C5a activate the MEK/ERK pathway, resulting in an increased nuclear translocation of NrF2 that induces the increased migration, invasion, and adhesion of multiple myeloma (MM) cells. (d) C5a is produced within the TME through the cleavage of C5 by Cathepsin D, a non-canonical pathway. Interaction between C5a and C5aR1 triggered the formation of a complex with KCTD5, Cullin3, and ROC-1, which stabilized and accumulated -catenin in tumor cells. This leads to a poor outcome, and progression of colorectal cancer. The figure was created with BioRender.com
